Ortholog: Mimiviridae/Phycodnaviridae asparagine synthetase
KEGG ortholog K27515

## Functional classification
* KEGG Orthology (KO) > Not Included in Pathway or Brite > Unclassified: genetic information processing > Viral proteins
